Pathway figure: Role and molecular pathway of IL-32 in cancer
Paper: Role of interleukin-32 in cancer biology. Haimeng Yan, et al. Oncol Lett. 2018 Jul;16(1):41-47. PMC6006503, F1
Possible Homo sapiens genes, matched automatically to the figure's text: XIAP, CTNNB1, IL32, STAT3, IL1B

Caption: The role and molecular pathway of IL-32 in cancer. IL-32 activates 3 pathways: The P38-MAPK, NF-κB/STAT-3 and PI3K/Akt pathways. The activation of these pathways modifies the expression of several genes that affect cell proliferation, survival, migration and invasion, and carcinogenic angiogenesis and inflammation, causing tumorigenic effects. IL, interleukin; MAPK, mitogen-activated protein kinase; NF-κB, nuclear factor-κB; Bcl, B-cell lymphoma; Mcl-1, induced myeloid leukemia cell differentiation protein 1; XIAP, x-linked inhibitor of apoptosis; PUMA, p53 upregulated modulator of apoptosis; MMP, matrix metalloproteinase; VEGF, vascular endothelial growth factor; STAT, signal transducer and activator of transcription; PI3K, phosphoinositide 3-kinase; Akt, protein kinase B; HIF, hypoxia-inducible factor; TNF, tumour necrosis factor.
